1,6-dihydroxyphenazine + S-adenosyl-L-methionine = 1-hydroxy-6-methoxyphenazine + S-adenosyl-L-homocysteine + H(+)
Rhea reaction RHEA:72523

Participants:
- 1,6-dihydroxyphenazine: CHEBI:192365; formula C12H8N2O2, charge 0; SMILES Oc1cccc2nc3c(O)cccc3nc12
- S-adenosyl-L-methionine [S-adenosyl-L-methionine zwitterion]: CHEBI:59789; formula C15H23N6O5S, charge 1; SMILES C[S+](CC[C@H]([NH3+])C(=O)[O-])C[C@H]1O[C@@H](n2cnc3c(N)ncnc32)[C@H](O)[C@@H]1O
- 1-hydroxy-6-methoxyphenazine: CHEBI:192366; formula C13H10N2O2, charge 0; SMILES COc1cccc2nc3c(O)cccc3nc12
- S-adenosyl-L-homocysteine [S-adenosyl-L-homocysteine zwitterion]: CHEBI:57856; formula C14H20N6O5S, charge 0; SMILES Nc1ncnc2c1ncn2[C@@H]1O[C@H](CSCC[C@H]([NH3+])C(=O)[O-])[C@@H](O)[C@H]1O
- H(+) [hydron]: CHEBI:15378; formula H, charge 1; SMILES [H+]
Reaction SMILES (left to right): OC1=CC=CC2=C1/N=C1/C=CC=C(O)/C1=N/2.C[S+](CC[C@H]([NH3+])C(=O)[O-])C[C@H]1O[C@@H](N2C=NC3=C2N=CN=C3N)[C@H](O)[C@@H]1O>>COC1=C2N=C3C=CC=C(O)C3=NC2=CC=C1.NC1=NC=NC2=C1N=CN2[C@@H]1O[C@H](CSCC[C@H]([NH3+])C(=O)[O-])[C@@H](O)[C@H]1O.[H+]
Status: approved, chemically balanced.

Enzymes curated in Swiss-Prot (1 proteins, 1 organisms):
- Lysobacter antibioticus: phzM, Phenazine O-methyltransferase PhzM (A0A172J1V3; physiological direction left-to-right; experimental; PMID:29510028)

Literature: PMID:27145204, PMID:29510028
